A KEGG ortholog group

[Pathways]
* Nucleocytoplasmic transport (map03013)
* mRNA surveillance pathway (map03015)
* Spliceosome (map03040)

[Diseases]
* Richieri-Costa-Pereira syndrome (H02503)

[Functional classification]
* KEGG Orthology (KO) > Brite Hierarchies > Protein families: genetic information processing > Messenger RNA biogenesis
* KEGG Orthology (KO) > Brite Hierarchies > Protein families: genetic information processing > Spliceosome
* KEGG Orthology (KO) > Brite Hierarchies > Protein families: genetic information processing > Ribosome biogenesis
* KEGG Orthology (KO) > Brite Hierarchies > Protein families: genetic information processing > Translation factors
* Enzymes > 5. Isomerases > 5.6  Isomerases altering macromolecular conformation > 5.6.2  Enzymes altering nucleic acid conformation > 5.6.2.7  DEAD-box RNA helicase
* Messenger RNA biogenesis > Eukaryotic type > mRNA surveillance and transport factors > Transport factors > EJC complex
* Messenger RNA biogenesis > Eukaryotic type > mRNA surveillance and transport factors > mRNA cycle factors > Stress granule specific factors
* Spliceosome > Complex C > Other components > EJC/TREX
* Ribosome biogenesis > Eukaryotic type > 90S particles > Helicases
* Translation factors > Eukaryotic type > Initiation factors > eIF-4

The ortholog described above: ATP-dependent RNA helicase
KEGG ortholog K13025
Symbol: EIF4A3, FAL1
EC: 5.6.2.7

[Genes in model organisms]
* Homo sapiens (human): EIF4A3
* Mus musculus (house mouse): Eif4a3, Gm5576, Eif4a3l2, Eif4a3l1
* Drosophila melanogaster (fruit fly): CG7483
* Caenorhabditis elegans (nematode): F33D11.10, eif-4A3
* Saccharomyces cerevisiae (budding yeast): FAL1
* Arabidopsis thaliana (thale cress): AT1G51380, EIF4A-III
* Rattus norvegicus (rat): Eif4a3
* Danio rerio (zebrafish): eif4a3
* Schizosaccharomyces pombe (fission yeast): fal1
* Oryza sativa japonica (Japanese rice): EIF4A3A, eIF4A-III

[Cross-references]
* COG: COG0513
* GO: 0003724
* TC: 3.A.18.1

[References]
* Ballut L et al. The exon junction core complex is locked onto RNA by inhibition of eIF4AIII ATPase activity. Nat Struct Mol Biol 12:861-9 (2005) doi:10.1038/nsmb990
* Kressler D et al. Fal1p is an essential DEAD-box protein involved in 40S-ribosomal-subunit biogenesis in Saccharomyces cerevisiae. Mol Cell Biol 17:7283-94 (1997) PMID:9372960
